Trp53 (MGI:MGI:98834)
GO-CAM causal activity model. Organism: Mus musculus.

Annotated activities:
- Trp53 has DNA-binding transcription activator activity, RNA polymerase II-specific; input Bbc3 [genetic interaction: PMID 16286009]
- Trp53 has DNA-binding transcription activator activity, RNA polymerase II-specific; input Pierce1 [direct assay: PMID 21159655]
- Trp53 has DNA-binding transcription activator activity, RNA polymerase II-specific; input Spata18; occurs in spermatid [direct assay: PMID 21300779]
- Trp53 has DNA-binding transcription factor activity [direct assay: PMID 16098148]
- Trp53 has RNA polymerase II cis-regulatory region sequence-specific DNA binding [direct assay: PMID 24013501]
- Trp53 has RNA polymerase II cis-regulatory region sequence-specific DNA binding; input Ptprv [direct assay: PMID 16107883]
- Trp53 has RNA polymerase II cis-regulatory region sequence-specific DNA binding; input Agt [direct assay: PMID 10205143]
- Trp53 has RNA polymerase II cis-regulatory region sequence-specific DNA binding; input Shisa5 [direct assay: PMID 12135983]
- Trp53 has RNA polymerase II cis-regulatory region sequence-specific DNA binding; occurs in liver [direct assay: PMID 22737085]
- Trp53 has RNA polymerase II cis-regulatory region sequence-specific DNA binding; input Pierce1 [direct assay: PMID 21159655]
- Trp53 has RNA polymerase II cis-regulatory region sequence-specific DNA binding; input Pmaip1 [direct assay: PMID 16363065]
- Trp53 has RNA polymerase II cis-regulatory region sequence-specific DNA binding; input Agtr1a [direct assay: PMID 10205143]
- Trp53 has RNA polymerase II transcription regulatory region sequence-specific DNA binding [direct assay: PMID 22897442]
- Trp53 has chromatin binding [sequence orthology: GO_REF:0000008]
- Trp53 has chromatin binding; input Eda2r [direct assay: PMID 20434500]
- Trp53 has chromatin binding; input Afp [direct assay: PMID 18212064]
- Trp53 has histone deacetylase regulator activity; input Afp [direct assay: PMID 15657445]
- Trp53 acts causally upstream of or within DNA damage response, signal transduction by p53 class mediator [direct assay: PMID 10710310, PMID 11790307]
- Trp53 acts causally upstream of or within cellular response to UV-C [genetic interaction: PMID 24014029]
- Trp53 acts causally upstream of or within positive regulation of neuron apoptotic process (occurs in telencephalon) [mutant phenotype: PMID 11092819, PMID 11150333]
- Trp53 acts causally upstream of or within intrinsic apoptotic signaling pathway in response to hypoxia (occurs in cardiac muscle cell) [mutant phenotype: PMID 20935145]
- Trp53 acts causally upstream of or within intrinsic apoptotic signaling pathway in response to DNA damage by p53 class mediator [sequence orthology: GO_REF:0000008]
- Trp53 acts causally upstream of or within regulation of tissue remodeling [mutant phenotype: PMID 22044588]
- Trp53 acts causally upstream of or within heart development [genetic interaction: PMID 22821713]
- Trp53 acts causally upstream of or within intrinsic apoptotic signaling pathway in response to DNA damage by p53 class mediator (occurs in myeloid cell) [genetic interaction: PMID 16286009]
- Trp53 acts causally upstream of or within embryonic organ development [genetic interaction: PMID 17470788]
- Trp53 acts causally upstream of or within regulation of apoptotic process [sequence orthology: GO_REF:0000008]
- Trp53 acts causally upstream of or within cellular response to ionizing radiation [genetic interaction: PMID 16286009]
- Trp53 acts causally upstream of or within positive regulation of cellular senescence [genetic interaction: PMID 17053789]
- Trp53 acts causally upstream of or within rRNA transcription [genetic interaction: PMID 18809582]
- Trp53 acts causally upstream of or within positive regulation of thymocyte apoptotic process [mutant phenotype: PMID 17210642]
- Trp53 acts causally upstream of or within embryo development ending in birth or egg hatching [genetic interaction: PMID 16702401]
- Trp53 acts causally upstream of or within negative regulation of apoptotic process [mutant phenotype: PMID 17912366, PMID 8183579]
- Trp53 acts causally upstream of or within regulation of DNA-templated transcription [direct assay: PMID 12135983]
- Trp53 acts causally upstream of or within intrinsic apoptotic signaling pathway in response to DNA damage by p53 class mediator (occurs in forebrain) [mutant phenotype: PMID 16777961]
- Trp53 acts causally upstream of or within regulation of transcription by RNA polymerase II [direct assay: PMID 24013501]
- Trp53 acts causally upstream of or within mitochondrial DNA repair [mutant phenotype: PMID 24101517]
- Trp53 acts causally upstream of or within positive regulation of neuron apoptotic process (occurs in forebrain) [genetic interaction: PMID 16777961]
- Trp53 acts causally upstream of or within positive regulation of neuron apoptotic process [direct assay: PMID 10894779]
- Trp53 acts causally upstream of or within regulation of cell cycle (occurs in fibroblast) [genetic interaction: PMID 18332125]
- Trp53 acts causally upstream of or within positive regulation of neuron apoptotic process (occurs in superior cervical ganglion) [mutant phenotype: PMID 9608530]
- Trp53 acts causally upstream of or within mitotic G1 DNA damage checkpoint signaling (occurs in fibroblast) [mutant phenotype: PMID 16107883]
- Trp53 acts causally upstream of or within regulation of neuron apoptotic process [genetic interaction: PMID 15483136]
- Trp53 acts causally upstream of or within cellular response to gamma radiation [direct assay: PMID 10710310]
- Trp53 acts causally upstream of or within negative regulation of gene expression [genetic interaction: PMID 18625840]
- Trp53 acts causally upstream of or within release of cytochrome c from mitochondria [genetic interaction: PMID 14963330]
- Trp53 acts causally upstream of or within chromosome organization [genetic interaction: PMID 17053789]
- Trp53 acts causally upstream of or within positive regulation of transcription by RNA polymerase II (input Pierce1) [direct assay: PMID 21159655]
- Trp53 acts causally upstream of or within T cell lineage commitment (occurs in T cell; occurs in bone marrow) [mutant phenotype: PMID 8788039]
- Trp53 acts causally upstream of or within positive regulation of apoptotic process (occurs in stomach epithelium) [mutant phenotype: PMID 17068116]
- Trp53 acts causally upstream of or within protein stabilization [genetic interaction: PMID 18625840]
- Trp53 acts causally upstream of or within negative regulation of cell population proliferation [genetic interaction: PMID 10591652, PMID 10591653, PMID 10973261, PMID 11246230, PMID 16107883]
- Trp53 acts causally upstream of or within DNA damage response [sequence orthology: GO_REF:0000008]
- Trp53 acts causally upstream of or within T cell proliferation involved in immune response [genetic interaction: PMID 16357222]
- Trp53 acts causally upstream of or within positive regulation of apoptotic process [genetic interaction: PMID 9024662]
- Trp53 acts causally upstream of or within response to gamma radiation (occurs in precursor B cell) [direct assay: PMID 14744935]
- Trp53 acts causally upstream of or within regulation of cell population proliferation (occurs in intestine) [genetic interaction: PMID 10716720]
- Trp53 acts causally upstream of or within regulation of mitotic cell cycle [direct assay: PMID 17515607]
- Trp53 acts causally upstream of or within regulation of cellular senescence [genetic interaction: PMID 22904064]
- Trp53 acts causally upstream of or within DNA damage response, signal transduction by p53 class mediator (occurs in fibroblast) [genetic interaction: PMID 16107883, PMID 16199867]
- Trp53 acts causally upstream of or within cellular response to glucose starvation [sequence orthology: GO_REF:0000008]
- Trp53 acts causally upstream of or within positive regulation of neuron apoptotic process (occurs in cerebral cortex) [genetic interaction: PMID 10911993]
- Trp53 acts causally upstream of or within apoptotic process [direct assay: PMID 16183742]
- Trp53 acts causally upstream of or within negative regulation of fibroblast proliferation [mutant phenotype: PMID 12952892, PMID 17332504]
- Trp53 acts causally upstream of or within in utero embryonic development [genetic interaction: PMID 26334721, PMID 9288110]
- Trp53 acts causally upstream of or within fibroblast proliferation [genetic interaction: PMID 26334721]
- Trp53 acts causally upstream of or within signal transduction by p53 class mediator [mutant phenotype: PMID 26334721]
- Trp53 acts causally upstream of or within negative regulation of proteolysis [mutant phenotype: PMID 23277542]
- Trp53 acts causally upstream of or within response to salt stress (occurs in metanephros) [genetic interaction: PMID 16571598]
- Trp53 acts causally upstream of or within T cell lineage commitment (occurs in thymus; occurs in T cell) [mutant phenotype: PMID 8788039]
- Trp53 acts causally upstream of or within necroptotic process [genetic interaction: PMID 22726440]
- Trp53 acts causally upstream of or within T cell lineage commitment (occurs in T cell; occurs in spleen) [mutant phenotype: PMID 8788039]
- Trp53 acts causally upstream of or within positive regulation of transcription by RNA polymerase II (input Pmaip1) [direct assay: PMID 20368352]
- Trp53 acts causally upstream of or within cardiac septum morphogenesis [genetic interaction: PMID 22821713]
- Trp53 acts causally upstream of or within negative regulation of transforming growth factor beta receptor signaling pathway [mutant phenotype: PMID 15657445]
- Trp53 acts causally upstream of or within regulation of intrinsic apoptotic signaling pathway by p53 class mediator [mutant phenotype: PMID 17571083]
- Trp53 acts causally upstream of or within DNA damage response (occurs in fibroblast) [direct assay: PMID 14744935]
- Trp53 acts causally upstream of or within positive regulation of transcription by RNA polymerase II [genetic interaction: PMID 22362889]
- Trp53 acts causally upstream of or within negative regulation of reactive oxygen species metabolic process [mutant phenotype: PMID 22044588]
- Trp53 acts causally upstream of or within DNA damage response (occurs in neuron; occurs in telencephalon) [mutant phenotype: PMID 11092819]
- Trp53 acts causally upstream of or within response to ischemia (occurs in heart) [mutant phenotype: PMID 22044588]
- Trp53 acts causally upstream of or within regulation of fibroblast apoptotic process [genetic interaction: PMID 17116431]
- Trp53 acts causally upstream of or within negative regulation of mitotic cell cycle [genetic interaction: PMID 8612582]
- Trp53 acts causally upstream of or within B cell lineage commitment (occurs in thymus; results in commitment to B cell) [mutant phenotype: PMID 8788039]
- Trp53 acts causally upstream of or within cellular response to stress (occurs in neural stem cell; occurs in cerebral cortex) [genetic interaction: PMID 26158450]
- Trp53 acts causally upstream of or within central nervous system development (results in development of cerebral cortex) [genetic interaction: PMID 16199867]
- Trp53 acts causally upstream of or within negative regulation of cell population proliferation (occurs in palatal shelf) [genetic interaction: PMID 23935987]
- Trp53 acts causally upstream of or within response to gamma radiation (occurs in stomach epithelium) [mutant phenotype: PMID 17068116]
- Trp53 acts causally upstream of or within somitogenesis [genetic interaction: PMID 17320900]
- Trp53 acts causally upstream of or within cellular response to UV (occurs in fibroblast) [genetic interaction: PMID 14963330]
- Trp53 acts causally upstream of or within response to xenobiotic stimulus (occurs in embryo) [direct assay: PMID 9098922]
- Trp53 acts causally upstream of or within B cell lineage commitment (occurs in spleen; results in commitment to B cell) [mutant phenotype: PMID 8788039]
- Trp53 acts causally upstream of or within positive regulation of transcription by RNA polymerase II (input Eda2r) [mutant phenotype: PMID 20434500]
- Trp53 acts causally upstream of or within neuron apoptotic process [genetic interaction: PMID 15485914]
- Trp53 acts causally upstream of or within response to oxidative stress [genetic interaction: PMID 22726440]
- Trp53 acts causally upstream of or within negative regulation of transcription by RNA polymerase II [genetic interaction: PMID 19411634]
- Trp53 acts causally upstream of or within regulation of thymocyte apoptotic process [genetic interaction: PMID 17210642]
- Trp53 acts causally upstream of or within B cell lineage commitment (occurs in bone marrow; results in commitment to B cell) [mutant phenotype: PMID 8788039]
- Trp53 acts causally upstream of or within multicellular organism growth [genetic interaction: PMID 17325035]
- Trp53 acts causally upstream of or within transforming growth factor beta receptor signaling pathway [genetic interaction: PMID 18212064]
- Trp53 acts causally upstream of or within regulation of cell population proliferation [genetic interaction: PMID 10805805]
- Trp53 acts causally upstream of or within negative regulation of mitophagy [mutant phenotype: PMID 22044588]
- Trp53 acts causally upstream of or within T cell differentiation in thymus [genetic interaction: PMID 16357222]
- Trp53 acts causally upstream of or within positive regulation of DNA-templated transcription [direct assay: PMID 15735665]
- Trp53 acts causally upstream of or within not in utero embryonic development [genetic interaction: PMID 9425892]
- Trp53 acts causally upstream of or within negative regulation of DNA replication [mutant phenotype: PMID 11884608]
- Trp53 acts causally upstream of or within positive regulation of cardiac muscle cell apoptotic process [mutant phenotype: PMID 22044588]
- Trp53 acts causally upstream of or within double-strand break repair (occurs in spermatocyte) [mutant phenotype: PMID 17912366]
- Trp53 acts causally upstream of or within ER overload response [sequence orthology: GO_REF:0000008]
- Trp53 acts causally upstream of or within intrinsic apoptotic signaling pathway by p53 class mediator [genetic interaction: PMID 20434500]
- Trp53 acts causally upstream of or within intrinsic apoptotic signaling pathway by p53 class mediator (occurs in fibroblast) [direct assay: PMID 16107883]
- Trp53 acts causally upstream of or within response to UV [mutant phenotype: PMID 11092819]
- Trp53 acts causally upstream of or within positive regulation of transcription by RNA polymerase II (input Ptprv) [direct assay: PMID 16107883]
- Trp53 acts causally upstream of or within cerebellum development [direct assay: PMID 24013501]
- Trp53 acts causally upstream of or within regulation of mitochondrial membrane permeability involved in apoptotic process [genetic interaction: PMID 14963330]
- Trp53 acts causally upstream of or within positive regulation of transcription by RNA polymerase II (part of response to hypoxia; occurs in cardiac muscle cell; input Tigar) [mutant phenotype: PMID 20935145]
- Trp53 acts causally upstream of or within negative regulation of miRNA processing [genetic interaction: PMID 21522133]
- Trp53 acts causally upstream of or within protein import into nucleus [direct assay: PMID 11799106]
- Trp53 acts causally upstream of or within gastrulation [genetic interaction: PMID 17000767]
- Trp53 acts causally upstream of or within negative regulation of glucose catabolic process to lactate via pyruvate (occurs in cardiac muscle cell) [mutant phenotype: PMID 20935145]
- Trp53 acts causally upstream of or within negative regulation of neuroblast proliferation [genetic interaction: PMID 9608530]
- Trp53 acts causally upstream of or within response to X-ray [direct assay: PMID 11884608]
- Trp53 acts causally upstream of or within chromosome organization (occurs in intestine) [genetic interaction: PMID 17200209]
- Trp53 acts causally upstream of or within negative regulation of transcription by RNA polymerase II (input Afp) [genetic interaction: PMID 15657445]
- Trp53 acts causally upstream of or within positive regulation of apoptotic process (occurs in metanephros) [genetic interaction: PMID 16571598]
- Trp53 acts causally upstream of or within regulation of DNA damage response, signal transduction by p53 class mediator [genetic interaction: PMID 21522133]
- Trp53 acts causally upstream of or within positive regulation of mitochondrial membrane permeability (occurs in fibroblast) [genetic interaction: PMID 22726440]
- Trp53 acts causally upstream of or within regulation of cell cycle [mutant phenotype: PMID 15898111]
- Trp53 has protein binding; input Hspa9 [physical interaction: PMID 11900485]
- Trp53 has protein binding; input Bcl2l1 [physical interaction: PMID 14963330, PMID 16151013]
- Trp53 has protein binding; input Gata1 [physical interaction: PMID 19411634]
- Trp53 has protein binding; input Axin1 [physical interaction: PMID 15526030]
- Trp53 has protein binding; input Hipk2 [physical interaction: PMID 15526030]
- Trp53 has protein binding; input Ep300 [physical interaction: PMID 17591690]
- Trp53 has protein binding; input Pten; occurs in fibroblast [physical interaction: PMID 18332125]
- Trp53 has protein binding; input Ppif [physical interaction: PMID 22726440]
- Trp53 has protein binding; input Strm [physical interaction: PMID 10329696]
- Trp53 has protein binding; input Cdk5 [physical interaction: PMID 17591690]
- Trp53 has protein binding; input Mdm2 [physical interaction: PMID 17591690]
- Trp53 has protein binding; input Topors [physical interaction: PMID 15735665]
- Trp53 has protein binding; input Trp73 [physical interaction: PMID 10894779]
- Trp53 has protein binding; input Trp53bp1 [physical interaction: PMID 15364958]
- Trp53 has protein binding; input Bcl2l12 [physical interaction: PMID 20837658]
- Trp53 has protein binding; input Nfkbia [physical interaction: PMID 11799106]
Other statements:
- Trp53 (located in cytoplasm (part of germ cell)) [direct assay: PMID 12524542]
- Trp53 (located in cytoplasm) [direct assay: PMID 11799106]
- Trp53 (located in cytosol) [direct assay: PMID 11799106]
- Trp53 (located in mitochondrial matrix) [direct assay: PMID 22726440]
- Trp53 (located in mitochondrion) [sequence orthology: PMID 24101517]
- Trp53 (located in nucleus (part of germ cell)) [direct assay: PMID 12524542]
- Trp53 (located in nucleus) [direct assay: PMID 17591690]
- Trp53 (located in replication fork) [direct assay: PMID 15364958]
- Trp53 (located in site of double-strand break) [direct assay: PMID 24550317]